Abtb2: innate immunity interactions
Curated in InnateDB. Organism: Mus musculus.

- Rarg interacts with Abtb2 (physical association; Abtb2 dna). chromatin immunoprecipitation assay, embryo, PMID 25251699
- Stat4 interacts with Abtb2 (transcriptional regulation; Abtb2 dna). chromatin immunoprecipitation array, CD4-positive helper T cell, PMID 19710469